Caption: Alcohol metabolism and alcohol metabolites are to a large extent responsible for toxicity of alcohols (ethanol (EtOH), methanol and ethylene glycol). (a) The constitutive alcohol dehydrogenase (ADH) pathway produces acetaldehyde that is further metabolized by aldehyde dehydrogenase (ALDH). Decreased ALDH activity in individuals with low-activity version of ALDH, as well as block of ALDH by drugs such as disulphiram is associated with acetaldehyde accumulation and aversive reactions to EtOH ingestion. The competitive blocker of the most abundant forms of ADH, fomepizole, is now used (instead of EtOH) to aid in the management of methanol and ethylene glycol poisoning by slowing the conversion of methanol and ethylene glycol into their highly toxic metabolites. (b) The inducible microsomal ethanol-oxidizing system (MEOS) utilizes the cytochrome P450 system to convert EtOH into acetaldehyde. After chronic alcohol consumption, the activity of this system increases due to a rise in, especially, the CYP2E1 isoform, of cytochrome P450. The upregulation of this system contributes to alcohol tolerance, and it is likely that oxidative stress associated with the activation of the MEOS makes an important contribution to alcohol-induced liver damage.
Paper: Physiology and pharmacology of alcohol: the imidazobenzodiazepine alcohol antagonist site on subtypes of GABAA receptors as an opportunity for drug development?. M Wallner, et al. Br J Pharmacol. 2008 May;154(2):288-298. PMC2442438, F1
Pathway figure: Alcohol metabolism and alcohol metabolites are to a large extent responsible for toxicity of alcohols (ethanol (EtOH), methanol and ethylene glycol)
